phylloquinol biosynthesis

Source: MetaCyc pathway diagram

Processes:
1. 2-carboxy-1,4-naphthoquinol + A => 2-carboxy-1,4-naphthoquinone + A(H2)
2. H+ + phytyl diphosphate + 2-carboxy-1,4-naphthoquinone => demethylphylloquinone + CO2 + diphosphate
   catalysed by: MenA; DHNA phytyl transferase [chloroplast]
3. H+ + demethylphylloquinone + NADPH => demethylphylloquinol + NADP+
   catalysed by: NdbB (needs or is activated by FAD) (inhibited by dicoumarol); demethylphylloquinone dehydrogenase [chloroplast] (needs or is activated by FAD [chloroplast]) (inhibited by dicoumarol [chloroplast])
4. SAM + demethylphylloquinol => SAH + H+ + phylloquinol
   catalysed by: MenG

Identifier: PWY-5027
